# Diphtheria antitoxin
KEGG drug D06480

[Efficacy]
Antitoxin

[Classification]
Anatomical Therapeutic Chemical (ATC) classification > J ANTIINFECTIVES FOR SYSTEMIC USE > J06 IMMUNE SERA AND IMMUNOGLOBULINS > J06A IMMUNE SERA > J06AA Immune sera > J06AA01 Diphtheria antitoxin
New drug approvals in Europe [br08329.html] > European public assessment reports (EPAR) authorised medicine

[Comment]
ATC code: J06AA01
Chemical structure group: DG00668
Product (DG00668): D03925<JP>

[Cross-references]
PubChem: 47208136
